N-acetylneuraminate and N-acetylmannosamine degradation I (MetaCyc pathway; reactions matched in BKMS-react)

1. aceneuramate = N-acetyl-beta-neuraminate
   enzyme: no enzyme assigned; N-acetylneuraminate epimerase (EC 5.1.3.24) [Escherichia coli K-12 nanM]
   note: natural substrates
   ids: MetaCyc RXN0-7389; BRENDA BR53310
2. aceneuramate = N-acetyl-D-mannosamine + pyruvate
   enzyme: N-acetylneuraminate lyase (EC 4.1.3.3) [Homo sapiens NPL; Mus musculus Npl; Escherichia coli K-12 nanA]
   note: natural substrates
   ids: MetaCyc RXN0-7390; BRENDA BR3374
3. N-acetyl-D-glucosamine 6-phosphate = N-acetyl-D-mannosamine 6-phosphate
   enzyme: N-acylglucosamine-6-phosphate 2-epimerase (EC 5.1.3.9) [Escherichia coli K-12 nanE]
   note: natural substrates
   ids: KEGG R02087; MetaCyc NANE-RXN; BRENDA BS368626
4. ATP + N-acetyl-D-mannosamine = ADP + N-acetyl-D-mannosamine 6-phosphate
   enzyme: glucokinase (EC 2.7.1.2) [Saccharomyces cerevisiae S288C EMI2, GLK1; Escherichia coli K-12 glk; Bacillus subtilis subsp. subtilis str. 168 glcK]; N-acetylglucosamine kinase (EC 2.7.1.59) [Homo sapiens NAGK; Mus musculus Nagk; Saccharomyces cerevisiae S288C NGK1; Escherichia coli K-12 nagK]; N-acylmannosamine kinase (EC 2.7.1.60) [Homo sapiens GNE, NAGK; Mus musculus Gne, Nagk; Escherichia coli K-12 nanK]
   note: natural substrates
   ids: KEGG R02705; MetaCyc NANK-RXN; SABIO-RK 2597; BRENDA BS357665
Gene names in square brackets are Swiss-Prot proteins with that EC number.